ATF7IP2 (activating transcription factor 7 interacting protein 2)
Signalling relations curated in SPIKE. Organism: Homo sapiens.

Interacts with: MBD1 (CHIP) [PMID 15691849]